Kinetic measurements of one enzymatic reaction
Gallus gallus: retinol O-fatty-acyltransferase (EC 2.3.1.76). Source: Chicken retinas contain a retinoid isomerase activity that catalyzes the direct conversion of all-trans-retinol to 11-cis-retinol (PMID 16128572).
  forward direction; tissue retina; rate law Michaelis-Menten; pH 8, 37 °C; concentration(Palmitoyl-CoA) 0.0001 M, Vmax 2.833e-09 mol s^-1 g^-1, Km(11-cis-Retinol) 1.21e-05 M, concentration(11-cis-Retinol) 0 to 5e-05 M, concentration(unknown compound) 1.33 mg/ml

Reaction: Palmitoyl-CoA + 11-cis-Retinol <-> Coenzyme A + 11-cis-Retinyl palmitate (SABIO-RK)
Pathways: Metabolic pathways; Retinol metabolism
KEGG Reaction: R08381
MetaNetX Reaction: MNXR150229